MNXR176565: starch synthase (maltosyl-transferring)

Reaction: alpha-maltose 1-phosphate (MNXM5617) = phosphate (MNXM9)
Not balanced or not checked.
Compounds:
- alpha-maltose 1-phosphate (MNXM5617; chebi:63576), C12H21O14P, charge -2, SMILES O=P([O-])([O-])O[C@H]1O[C@H](CO)[C@@H](O[C@H]2O[C@H](CO)[C@@H](O)[C@H](O)[C@H]2O)[C@H](O)[C@H]1O
- phosphate (MNXM9; chebi:43474), HO4P, charge -2, SMILES [H]OP(=O)([O-])[O-]
EC numbers: 2.4.99.16 (starch synthase (maltosyl-transferring))

The same reaction in each source database:
- ModelSEED rxn23328 (starch synthase (maltosyl-transferring); RXN-13028.c): alpha-Maltose 1-phosphate = Phosphate
